KIAA0753-FOR20-OFD1 complex
Homo sapiens, CORUM

Depletion of individual proteins of the complex affectscentrosomes, PSs (pericentriolar satellites) and ciliogenesis. The central region of KIAA0753 (OFIP) stabilizes MTs.

Synonyms: OFIP-FOR20-OFD1 complex
Functions: ciliary basal body organization; centriolar satellite; cilium assembly
Disease: The OFIP-OFD1-FOR20 complex is defective in a patient with oral-facial-digital (OFD) syndromes. Heterozygous mutations of KIAA0753/OFIP in a patientwith an OFD VI syndrome have been analyzed.. The patient cells showed a strong reduction of FOR20 and OFD1 at the centrosome and PSs (pericentriolar satellites).
Cell line: HeLa Kyoto cells; RPE1 cells (immortalized human retinal pigment epithelial cells htert-RPE1); Cos1
Purification: coimmunoprecipitation; fluorescence microscopy
Reference: PMID 26643951

Subunits (3):
- CEP20 (centrosomal protein 20): Centrosomal protein 20
- KIAA0753 (KIAA0753): Protein moonraker
- OFD1 (OFD1 centriole and centriolar satellite protein): Centriole and centriolar satellite protein OFD1
